MNXR181079: alcohol dehydrogenase [NAD(P)+]

Reaction: NADH (MNXM10) + (Z)-but-2-enal (MNXM1364432) = butan-1-ol (MNXM3230) + NAD(+) (MNXM8)
Not balanced or not checked.
EC numbers: 1.1.1.71 (alcohol dehydrogenase [NAD(P)(+)])

The same reaction in each source database:
- ModelSEED rxn35743 (alcohol dehydrogenase [NAD(P)+]; ALCOHOL-DEHYDROGENASE-NADP+-RXN.c.metaexp.BUTANOL_CPD-7600_NAD_NADH; alcohol dehydrogenase [NAD(P)]; alcohol:NAD(P)+ oxidoreductase; aldehyde reductase (NADPH/NADH); retinal reductase): NAD + n-Butanol = NADH + 3 H+ + (Z)-but-2-enal
